MNXR201543: reaction in the MetaNetX namespace

Reaction: acetyl-CoA + 3 AH2 + 10 malonyl-CoA + 8 NADPH = cordypyrone A + 10 CO2 + 3 A + 8 NADP(+) + 11 CoA + 8 H2O
Not balanced or not checked.
Compounds:
- acetyl-CoA (MNXM1104266; chebi:57288), C23H34N7O17P3S, charge -4, SMILES CC(=O)SCCNC(=O)CCNC(=O)[C@H](O)C(C)(C)COP(=O)([O-])OP(=O)([O-])OC[C@H]1O[C@@H](N2C=NC3=C2N=CN=C3N)[C@H](O)[C@@H]1OP(=O)([O-])[O-]
- AH2 (MNXM1105763; chebi:17499), H4*, charge 0, SMILES [H][*]([H])([H])[H]
- malonyl-CoA (MNXM1106093; chebi:57384), C24H33N7O19P3S, charge -5, SMILES CC(C)(COP(=O)([O-])OP(=O)([O-])OC[C@H]1O[C@@H](N2C=NC3=C2N=CN=C3N)[C@H](O)[C@@H]1OP(=O)([O-])[O-])[C@@H](O)C(=O)NCCC(=O)NCCSC(=O)CC(=O)[O-]
- NADPH (MNXM738702; chebi:57783), C21H26N7O17P3, charge -4, SMILES NC(=O)C1=CN([C@@H]2O[C@H](COP(=O)([O-])OP(=O)([O-])OC[C@H]3O[C@@H](N4C=NC5=C4N=CN=C5N)[C@H](OP(=O)([O-])[O-])[C@@H]3O)[C@@H](O)[C@H]2O)C=CC1
- cordypyrone A (MNXM1376954; chebi:190187), C22H28O3, charge 0, SMILES C/C=C/C=C/C=C/CCCCCC/C=C/C=C/C1=CC(O)=CC(=O)O1
- CO2 (MNXM13; chebi:16526), CO2, charge 0, SMILES O=C=O
- A (MNXM35; chebi:13193), H4*, charge 0, SMILES [H][*]([H])([H])[H]
- NADP(+) (MNXM5; chebi:58349), C21H25N7O17P3, charge -3, SMILES NC(=O)C1=CC=C[N+]([C@@H]2O[C@H](COP(=O)([O-])OP(=O)([O-])OC[C@H]3O[C@@H](N4C=NC5=C4N=CN=C5N)[C@H](OP(=O)([O-])[O-])[C@@H]3O)[C@@H](O)[C@H]2O)=C1
- CoA (MNXM727276; chebi:57287), C21H32N7O16P3S, charge -4, SMILES CC(C)(COP(=O)([O-])OP(=O)([O-])OC[C@H]1O[C@@H](N2C=NC3=C2N=CN=C3N)[C@H](O)[C@@H]1OP(=O)([O-])[O-])[C@@H](O)C(=O)NCCC(=O)NCCS
- H2O (WATER; mnx:WATER), H2O, charge 0, SMILES [H]O[H]

The same reaction in each source database:
- Rhea 71139: 10 malonyl-CoA + acetyl-CoA + 3 AH2 + 8 NADPH + 18 H(+) = cordypyrone A + 3 A + 10 CO2 + 8 NADP(+) + 11 CoA + 8 H2O
